Pathway: geranylgeranyl diphosphate biosynthesis
Organism: Rhodobacter capsulatus (strain ATCC BAA-309 / NBRC 16581 / SB1003)

Class: Isoprenoid biosynthesis

Sub-pathway: geranylgeranyl diphosphate from farnesyl diphosphate and isopentenyl diphosphate
Step 1 of 1: Geranylgeranyl diphosphate synthase, gene crtE (RCAP_rcc00684), UniProt P17060, EC 2.5.1.29
  isopentenyl diphosphate + (2E,6E)-farnesyl diphosphate = (2E,6E,10E)-geranylgeranyl diphosphate + diphosphate [RHEA:17653]
  Cofactors: Mg(2+)
  Function: Catalyzes the condensation of farnesyl diphosphate (FPP) and isopentenyl diphosphate (IPP) to yield geranylgeranyl diphosphate (GGPP) needed for biosynthesis of carotenoids and diterpenes.
